Early steps in biosynthesis of phytosterols and triterpenoid saponins leading to the common precursor 2, 3-oxidosqualene
An Intronless β-amyrin Synthase Gene is More Efficient in Oleanolic Acid Accumulation than its Paralog in Gentiana straminea. Yanling Liu, et al. Sci Rep. 2016;6:33364. PMC5022052, F1

(A) Early steps in biosynthesis of phytosterols and triterpenoid saponins leading to the common precursor 2, 3-oxidosqualene. HMG-CoA: 3-hydroxy-3-methylglutaryl-CoA, IPP: Isopentenyl pyrophosphate, DMPP: dimethylallyl pyrophosphate, GPP: geranyl pyrophosphate, FPP: farnesyl pyrophosphate. HMGS: 3-hydroxy-3-methylglutaryl-CoA synthase, HMGR: 3-hydroxy-3-methylglutaryl-CoA reductase, IPPI: IPP isomerase, GPPS: geranyl diphosphate synthase, FPS: farnesyl diphosphate synthase, SS: squalene synthase, SE: squalene epoxidase. (B) The biosynthetic pathway of (3S)-2, 3-oxidosqualene into phytosteol andtriterpene via cycloartenol and β-amyrin.
